UBLCP1 (ubiquitin like domain containing CTD phosphatase 1)
Homo sapiens, DEPOD

Protein substrates and sites (1):
- POLR2A (RNA polymerase II subunit A): Ser-1619,Ser-1647,Ser-1661,Ser-1675,Ser-1689,Ser-1703,Ser-1717,Ser-1731,Ser-1766,Ser-1794 SYSPTsPSYSP (in vitro); PMID 15883030
